# PPT1, 4-hydroxybenzoate polyprenyltransferase (Arabidopsis thaliana)

Lipid-related gene in the LIPID MAPS Proteome Database (LMP009732). Gene ID 828466. UniProt Q93YP7, F4JPA9.

Synonyms: 4-HYDROXYBENZOATE POLYPRENYL DIPHOSPHATE TRANSFERASE; AtPPT1; F9D16.130; F9D16_130; polyprenyltransferase 1; PPT1
Summary: Encodes para-hydroxy benzoate polyprenyl diphosphate transferase. The enzyme was shown to be able to use a wide range of prenyl substrates : from GPP (C10) to decaprenyl diphosphate (C50).
GO function: prenyltransferase activity (IEA)
GO component: integral component of membrane (IEA)
Domains: UbiA prenyltransferase family